UBAP2L (ubiquitin associated protein 2-like)
Signalling relations curated in SPIKE. Organism: Homo sapiens.

- Upstream: ATM regulates (effect not stated) UBAP2L by phosphorylation [Matsuoka 2007, PMID 17525332]
- Interacts with: TLN1 (IP) [PMID 16713569]; UBE2E3 (Y2H) [PMID 19549727]; PRRC2A (IP) [PMID 14667819, 16713569]; VCL (IP) [PMID 16713569]; KIAA1549L (Y2H) [PMID 14667819]; ATXN1 (IP) [PMID 16713569]; PLXNA2 (IP) [PMID 12421765, 16713569]